Curated model of A. baumannii ATCC 19606 (BioModels MODEL2406250008): Metabolic pathways ///
Organism: Acinetobacter baumannii ATCC 19606 = CIP 70.34 = JCM 6841
4 reactions and 6 genes.

- Mercaptopyruvate + L-Glutamate → L-Cysteine + 2-Oxoglutarate in the cytoplasm. L-Cysteine:2-oxoglutarate aminotransferase (EC 2.6.1.1, 2.6.1.3), encoded by PROKKA_02062.
- O-Acetyl-L-homoserine + Thiosulfate + Thioredoxin + H+ ⇌ L-Homocysteine + Sulfite + Thioredoxin disulfide + Acetate in the cytoplasm. O-Acetyl-L-homoserine acetate-lyase (L-homocysteine forming) (EC 2.5.1.49), encoded by PROKKA_01420.
- L-Dopachrome ⇌ 5,6-Dihydroxyindole + CO2 in the cytoplasm. L-2,4-diaminobutyrate decarboxylase (EC 4.1.1.-), encoded by PROKKA_02118.
- CMP-2-aminoethylphosphonate + N-Acylsphingosine ⇌ Ceramide 2-aminoethylphosphonate + CMP in the cytoplasm. 4'-phosphopantetheinyl transferase (EC 2.7.8.-), encoded by PROKKA_00611 or PROKKA_02178 or PROKKA_00984.

Genes: PROKKA_02062, PROKKA_01420, PROKKA_02118, PROKKA_00611, PROKKA_02178, PROKKA_00984